microRNA: hsa-miR-7162-5p
Species: Homo sapiens
Database: miRTarBase
Content: experimentally tested microRNA to target interactions; genes are those of the organism named

Weak evidence from HITS-CLIP, PMID 19536157 (23):
ABAT, CARHSP1, CYP3A5, ENPP5, ENTHD1, FUT4, HOPX, HSPA4L, KRTAP19-1, LETMD1, LINGO2, LURAP1, MPPED1, PCTP, PIGQ, PNPO, PYGO2, RAD54L2, SRD5A1, TYRP1, WDR82P1, ZBTB8B, ZNF236

Weak evidence from HITS-CLIP, PMID 23313552 (2):
DCAF16, ZFP91

Weak evidence from HITS-CLIP, PMID 23824327 (44):
- MT1A (metallothionein 1A)
- PAG1 (phosphoprotein membrane anchor with glycosphingolipid microdomains 1)
- MCU (mitochondrial calcium uniporter)
- GDAP1L1 (ganglioside induced differentiation associated protein 1 like 1)
- PRICKLE4 (prickle planar cell polarity protein 4)
- AGO3 (argonaute RISC catalytic component 3)
- SORD (sorbitol dehydrogenase)
- RAB3IP (RAB3A interacting protein)
- COL1A1 (collagen type I alpha 1 chain)
- LILRA2 (leukocyte immunoglobulin like receptor A2)
- SACK1F (scaffolding CK1 anchoring protein F)
- GPX8 (glutathione peroxidase 8 (putative))
- NQO2 (N-ribosyldihydronicotinamide:quinone dehydrogenase 2)
- JMY (junction mediating and regulatory protein, p53 cofactor)
- ARRDC3 (arrestin domain containing 3)
- LAMTOR3 (late endosomal/lysosomal adaptor, MAPK and MTOR activator 3)
- ARPC2 (actin related protein 2/3 complex subunit 2)
- BRCC3 (BRCA1/BRCA2-containing complex subunit 3)
- PPM1F (protein phosphatase, Mg2+/Mn2+ dependent 1F)
- FGF10 (fibroblast growth factor 10)
- LRRFIP1 (LRR binding FLII interacting protein 1)
- KIF1C (kinesin family member 1C)
- PARD6B (par-6 family cell polarity regulator beta)
- PLA2G12A (phospholipase A2 group XIIA)
- SVOP (SV2 related protein)
- SLCO4C1 (solute carrier organic anion transporter family member 4C1)
- SHPK (sedoheptulokinase)
- TIMM10 (translocase of inner mitochondrial membrane 10)
- RAD51L3-RFFL (RAD51L3-RFFL readthrough)
- DDB1 (damage specific DNA binding protein 1)
- FAM227A (family with sequence similarity 227 member A)
- CENPN (centromere protein N)
- H2BC5 (H2B clustered histone 5)
- GORASP1 (golgi reassembly stacking protein 1)
- RFFL (ring finger and FYVE like domain containing E3 ubiquitin protein ligase)
- FKTN (fukutin)
- MYOCD (myocardin)
- TRIM63 (tripartite motif containing 63)
- CBLB (Cbl proto-oncogene B)
- SMARCE1 (SWI/SNF related BAF chromatin remodeling complex subunit E1)
- DCTN5 (dynactin subunit 5)
- AREL1 (apoptosis resistant E3 ubiquitin protein ligase 1)
- SIKE1 (suppressor of IKBKE 1)
- NAA50 (N-alpha-acetyltransferase 50, NatE catalytic subunit)

Weak evidence from HITS-CLIP, PMID 28735896 (1):
- ZFP36L2 (ZFP36 like 2 zinc finger CCCH-type)

Weak evidence from PAR-CLIP, PMID 21572407 (3):
- HNRNPF (heterogeneous nuclear ribonucleoprotein F)
- MED19 (mediator complex subunit 19)
- YARS1 (tyrosyl-tRNA synthetase 1)

Weak evidence from PAR-CLIP, PMID 22012620 (4):
PDF, SENP1, B3GALT5, DNAAF3

Weak evidence from PAR-CLIP, PMID 22100165 (2):
ASTN1, STOM

Weak evidence from PAR-CLIP, PMID 22291592 (1):
SHISAL1

Weak evidence from PAR-CLIP, PMID 23446348 (2):
- RESF1 (retroelement silencing factor 1)
- IFNAR2 (interferon alpha and beta receptor subunit 2)

Weak evidence from PAR-CLIP, PMID 23592263 (3):
GXYLT1 PSAT1 RGP1

Weak evidence from PAR-CLIP, PMID 24398324 (1):
- OVOL1 (ovo like transcriptional repressor 1)

Weak evidence from PAR-CLIP, PMID 26701625 (2):
SLC16A3, TM9SF4

Weak evidence from PAR-CLIP, PMID 27292025 (5):
NCOA7, AGO2, ATP6V1F, MDC1, WDFY1
